Source: MetaCyc pathway diagram

Processes:
1. H2O + D-myo-inositol (1,3,4,5)-tetrakisphosphate => phosphate + Ins(1,4,5)P3
   catalysed by: PTEN; multiple inositol polyphosphate phosphatase 1 [endoplasmic reticulum]
2. Ins(1,4,5)P3 + ATP => D-myo-inositol (1,3,4,5)-tetrakisphosphate + H+ + ADP
   catalysed by: YDR173C; inositol-trisphosphate 3-kinase C (needs or is activated by Ca2+); inositol 1,3,4,6-tetrakisphosphate 5-kinase [nuclear lumen]; IP3K (needs or is activated by Ca2+)
3. D-myo-inositol (1,3,4,5)-tetrakisphosphate + H2O => phosphate + D-myo-inositol (1,3,4)-trisphosphate
   catalysed by: phosphatidylinositol-4,5-bisphosphate 5-phosphatase, A; inositol polyphosphate 5-phosphatase OCRL1 [Golgi-associated vesicle]; synaptojanin 1; 5PTASE; AT1G34120; SKIP; SHIP2; HP51CN (inhibited by 2,3-diphospho-D-glycerate, p-hydroxymercuribenzoate); 5PTASE (needs or is activated by Mg2+) (inhibited by 2,3-diphospho-D-glycerate); synaptojanin 2

Pathway name: D-myo-inositol (1,3,4)-trisphosphate biosynthesis

Identifier: PWY-6364
